Large1 mouse PMID:21628317
GO-CAM causal activity model. Organism: Mus musculus.
Gene products: Large1

Activities:
1. activity of Large1 [mutant phenotype: PMID 21628317]
   occurs in: regular cardiac myocyte [PMID 21628317]
   is causally upstream of or within plasma membrane organization [mutant phenotype: PMID 21628317]

2. activity of Large1 [mutant phenotype: PMID 21628317]
   is causally upstream of or within heart development [mutant phenotype: PMID 21628317]

3. activity of Large1 [mutant phenotype: PMID 21628317]
   is causally upstream of or within cardiac muscle tissue development [mutant phenotype: PMID 21628317]

4. activity of Large1 [mutant phenotype: PMID 21628317]
   is causally upstream of or within step 5 (glycoprotein biosynthetic process) [mutant phenotype: PMID 21628317]

5. glycoprotein biosynthetic process

6. activity of Large1 [mutant phenotype: PMID 21628317]
   is causally upstream of or within transmembrane transport [mutant phenotype: PMID 21628317]

7. activity of Large1 [mutant phenotype: PMID 21628317]
   is causally upstream of or within regulation of protein binding [mutant phenotype: PMID 21628317]

8. activity of Large1 [mutant phenotype: PMID 21628317]
   is causally upstream of or within response to mechanical stimulus [mutant phenotype: PMID 21628317]